ceritinib-resistant ALK mutants

Organism: Homo sapiens
Source: Reactome R-HSA-9717323

Ceritinib is a type I TKI that is effective against ALK driven cancers and is approved for treatment of NSCLC. Ceritinib is a second-generation TKI that shows activity against a number of crizotinib-resistant ALK alleles, however, resistance to ceritinib has also been documented. This pathway describes ALK mutants that are resistant to inhibition with ceritinib (reviewed in Lovly and Pao, 2012; Lin et al, 2017; Della Corte et al, 2018).
PMID: 22323827, 29455642, 28122866

Part of: Drug resistance of ALK mutants

Steps:

Reaction 1: ceritinib-resistant ALK mutants don't bind ceritinib
Failed reaction: it does not take place, and no products form. Normal inputs: ceritinib-resistant ALK mutants [plasma membrane] + LDK378 [cytosol]
The following ALK mutants are resistant to inhibition by ceritinib:
ALK L1122V: Ceccon et al, 2015
ALK I1171S: Amin et al, 2016
ALK F1174C: Gainor et al, 2016; Friboulet et al, 2014
ALK F1174L: Gainor et al, 2016; Wang et al, 2017
ALK F1174V: Friboulet et al, 2014
ALK L1196M: Friboulet et al, 2014; Gainor et al, 2016; Ceccon et al, 2015
ALK L1198F: Ceccon et al, 2015
ALK G1202R: Gainor et al, 2016; Friboulet et al, 2014; Lee et al, 2019
ALK D1203N: Wang et al, 2017
ALK S1206C: Ceccon et al, 2015
ALK G1269A: Friboulet et al, 2014
Where:
  ceritinib-resistant ALK mutants = any of ALK L1122V dimer, ALK I1171S dimer, ALK F1174C dimer, ALK F1174L dimer, ALK F1174V dimer, ALK L1196M dimer, ALK L1198F dimer, ALK G1202R dimer, ALK D1203N dimer, ALK S1206C dimer, ALK G1269A dimer
  ALK L1122V dimer = complex of 2 ALK L1122V
  ALK I1171S dimer = complex of 2 ALK I1171S
  ALK F1174C dimer = complex of 2 ALK F1174C
  ALK F1174L dimer = complex of 2 ALK F1174L
  ALK F1174V dimer = complex of 2 ALK F1174V
  ALK L1196M dimer = complex of 2 ALK L1196M
  ALK L1198F dimer = complex of 2 ALK L1198F
  ALK G1202R dimer = complex of 2 ALK G1202R
  ALK D1203N dimer = complex of 2 ALK D1203N
  ALK S1206C dimer = complex of 2 ALK S1206C
  ALK G1269A dimer = complex of 2 ALK G1269A
  LDK378 = ceritinib [Guide to Pharmacology:7397]
PMID: 30683630, 27009859, 27432227, 25421750, 24675041

Members (1): ALK